N-coumaroyltyramine
organism not stated, Comparative Toxicogenomics Database, MeSH C454112

N-coumaroyltyramine results in decreased activity of protein:
- PTGS1, PTGS2 (PMID 17319684)
